Fatty acid beta-oxidation in Yersinia pestis bv. Antiqua (strain Angola)

Class: Lipid metabolism

Member: Fatty acid oxidation complex subunit alpha, gene fadB (YpAngola_A1912), UniProt A9R754, EC 4.2.1.17, 5.1.2.3, 5.3.3.8, 1.1.1.35
  a (3S)-3-hydroxyacyl-CoA + NAD(+) = a 3-oxoacyl-CoA + NADH + H(+) [RHEA:22432]
  a (3S)-3-hydroxyacyl-CoA = a (2E)-enoyl-CoA + H2O [RHEA:16105]
  a 4-saturated-(3S)-3-hydroxyacyl-CoA = a (3E)-enoyl-CoA + H2O [RHEA:20724]
  (3S)-3-hydroxybutanoyl-CoA = (3R)-3-hydroxybutanoyl-CoA [RHEA:21760]
  a (3Z)-enoyl-CoA = a 4-saturated (2E)-enoyl-CoA [RHEA:45900]
  a (3E)-enoyl-CoA = a 4-saturated (2E)-enoyl-CoA [RHEA:45228]
  Evidence for the pathway: by sequence model
Member: 3-ketoacyl-CoA thiolase, gene fadI (YpAngola_A0383), UniProt A9R7W9, EC 2.3.1.16
  an acyl-CoA + acetyl-CoA = a 3-oxoacyl-CoA + CoA [RHEA:21564]
  Location: Cytoplasm
  Evidence for the pathway: by sequence model
